Participants:
- a ganglioside GD1a (d18:1(4E)) [α-N-acetylneuraminosyl-(2→3)-β-D-galactosyl-(1→3)-N-acetyl-β-D-galactosaminyl-(1→4)-[α-N-acetylneuraminosyl-(2→3)]-β-D-galactosyl-(1→4)-β-D-glucosyl-(1↔1')-N-acylsphingosine(2−)]: CHEBI:78445; formula C67H111N4O39R, charge -2; SMILES *C(=O)N[C@@H](CO[C@@H]1O[C@H](CO)[C@@H](O[C@@H]2O[C@H](CO)[C@H](O[C@@H]3O[C@H](CO)[C@H](O)[C@H](O[C@@H]4O[C@H](CO)[C@H](O)[C@H](O[C@]5(C(=O)[O-])C[C@H](O)[C@@H](NC(C)=O)[C@H]([C@H](O)[C@H](O)CO)O5)[C@H]4O)[C@H]3NC(C)=O)[C@H](O[C@]3(C(=O)[O-])C[C@H](O)[C@@H](NC(C)=O)[C@H]([C@H](O)[C@H](O)CO)O3)[C@H]2O)[C@H](O)[C@H]1O)[C@H](O)/C=C/CCCCCCCCCCCCC
- CMP-N-acetyl-beta-neuraminate [CMP-N-acetyl-β-neuraminate(2−)]: CHEBI:57812; formula C20H29N4O16P, charge -2; SMILES CC(=O)N[C@H]1[C@H]([C@H](O)[C@H](O)CO)O[C@](OP(=O)([O-])OC[C@H]2O[C@@H](n3ccc(N)nc3=O)[C@H](O)[C@@H]2O)(C(=O)[O-])C[C@@H]1O
- a ganglioside GT1aalpha (d18:1(4E)) [α-Neu5Ac-(2→3)-β-D-Gal-(1→3)-[α-Neu5Ac-(2→6)]-β-D-GalNAc-(1→4)-[α-Neu5Ac-(2→3)]-β-D-Gal-(1→4)-β-D-Glc-(1↔1')-Cer(3−)]: CHEBI:78571; formula C78H127N5O47R, charge -3; SMILES *C(=O)N[C@@H](CO[C@@H]1O[C@H](CO)[C@@H](O[C@@H]2O[C@H](CO)[C@H](O[C@@H]3O[C@H](CO[C@]4(C(=O)[O-])C[C@H](O)[C@@H](NC(C)=O)[C@H]([C@H](O)[C@H](O)CO)O4)[C@H](O)[C@H](O[C@@H]4O[C@H](CO)[C@H](O)[C@H](O[C@]5(C(=O)[O-])C[C@H](O)[C@@H](NC(C)=O)[C@H]([C@H](O)[C@H](O)CO)O5)[C@H]4O)[C@H]3NC(C)=O)[C@H](O[C@]3(C(=O)[O-])C[C@H](O)[C@@H](NC(C)=O)[C@H]([C@H](O)[C@H](O)CO)O3)[C@H]2O)[C@H](O)[C@H]1O)[C@H](O)/C=C/CCCCCCCCCCCCC
- CMP [cytidine 5'-monophosphate(2−)]: CHEBI:60377; formula C9H12N3O8P, charge -2; SMILES Nc1ccn([C@@H]2O[C@H](COP(=O)([O-])[O-])[C@@H](O)[C@H]2O)c(=O)n1
- H(+) [hydron]: CHEBI:15378; formula H, charge 1; SMILES [H+]
Reaction SMILES (left to right): *C(=O)N[C@@H](CO[C@@H]1O[C@H](CO)[C@@H](O[C@@H]2O[C@H](CO)[C@H](O[C@@H]3O[C@H](CO)[C@H](O)[C@H](O[C@@H]4O[C@H](CO)[C@H](O)[C@H](O[C@]5(C(=O)[O-])C[C@H](O)[C@@H](NC(C)=O)[C@]([H])([C@H](O)[C@H](O)CO)O5)[C@H]4O)[C@H]3NC(C)=O)[C@H](O[C@]3(C(=O)[O-])C[C@H](O)[C@@H](NC(C)=O)[C@]([H])([C@H](O)[C@H](O)CO)O3)[C@H]2O)[C@H](O)[C@H]1O)[C@H](O)/C=C/CCCCCCCCCCCCC.[H][C@@]1([C@H](O)[C@H](O)CO)O[C@](OP(=O)([O-])OC[C@H]2O[C@@H](N3C=CC(N)=NC3=O)[C@H](O)[C@@H]2O)(C(=O)[O-])C[C@H](O)[C@H]1NC(C)=O>>*C(=O)N[C@@H](CO[C@@H]1O[C@H](CO)[C@@H](O[C@@H]2O[C@H](CO)[C@H](O[C@@H]3O[C@H](CO[C@]4(C(=O)[O-])C[C@H](O)[C@@H](NC(C)=O)[C@]([H])([C@H](O)[C@H](O)CO)O4)[C@H](O)[C@H](O[C@@H]4O[C@H](CO)[C@H](O)[C@H](O[C@]5(C(=O)[O-])C[C@H](O)[C@@H](NC(C)=O)[C@]([H])([C@H](O)[C@H](O)CO)O5)[C@H]4O)[C@H]3NC(C)=O)[C@H](O[C@]3(C(=O)[O-])C[C@H](O)[C@@H](NC(C)=O)[C@]([H])([C@H](O)[C@H](O)CO)O3)[C@H]2O)[C@H](O)[C@H]1O)[C@H](O)/C=C/CCCCCCCCCCCCC.NC1=NC(=O)N([C@@H]2O[C@H](COP(=O)([O-])[O-])[C@@H](O)[C@H]2O)C=C1.[H+]
Status: approved, chemically balanced.

Enzymes curated in Swiss-Prot (3 proteins, 3 organisms):
- Mus musculus (Mouse): St6galnac6, Alpha-N-acetylgalactosaminide alpha-2,6-sialyltransferase 6 (Q9JM95; physiological direction left-to-right; experimental; PMID:10702226)
- Bos taurus (Bovine): ST6GALNAC6, Alpha-N-acetylgalactosaminide alpha-2,6-sialyltransferase 6 (Q08E15; physiological direction left-to-right; by similarity)
- Homo sapiens (Human): ST6GALNAC6, Alpha-N-acetylgalactosaminide alpha-2,6-sialyltransferase 6 (Q969X2; physiological direction left-to-right; by similarity)

Literature: PMID:10702226

These participants make up RHEA:41972: a ganglioside GD1a (d18:1(4E)) + CMP-N-acetyl-beta-neuraminate = a ganglioside GT1aalpha (d18:1(4E)) + CMP + H(+)
